MNXR193362: fatty-acyl-CoA synthase system

Reaction: malonyl-CoA + an icosanoyl-[acp domain within a fatty acid synthase] + H(+) = a 3-oxodocosanoyl-[acp domain within a fatty acid synthase] + CO2 + CoA
Mass and charge balanced.
EC numbers: 2.3.1.86 (fatty-acyl-CoA synthase system)

The same reaction in each source database:
- MetaCyc RXN-21723: an icosanoyl-[acp domain within a fatty acid synthase] + malonyl-CoA + H+ => a 3-oxodocosanoyl-[acp domain within a fatty acid synthase] + CO2 + coenzyme A
